Organism: Homo sapiens
Source: UniProt family, family

Members (17):
1. ASPN, BGN, CHAD, CHADL, DCN, ECM2, EPYC, FMOD, KERA, LUM, NYX, OGN, OMD, OPTC, PODN, PODNL1, PRELP

Category: Small leucine-rich proteoglycan (SLRP)